Iqgap3-Pik3cd-Pik3r2 complex
Organism: Mus musculus
Source: CORUM 5.0

Subunits:
Iqgap3
Pik3cd
Pik3r2